C15orf39 (Homo sapiens): relations recorded in Comparative Toxicogenomics Database

C15orf39 is affected by FR900359 [PMID 37730182]; caffeine [PMID 35688186].